Drug: Isosorbide (JP18/USP/INN)
KEGG drug D00347
Also called: Ismotic (TN); Isobide (TN)

Properties
Formula: C6H10O4
Exact mass: 146.0579
Mol weight: 146.14

Efficacy
Diuretic

Classification
Therapeutic category of drugs in Japan > 2  Agents affecting individual organs > 21  Cardiovascular agents > 213  Diuretics > 2139  Others
Drugs listed in the Japanese Pharmacopoeia > Chemicals

Comment
Osmotic diuretic
Therapeutic category: 2139
Product: D00347<JP>

Cross-references
CAS: 652-67-5
PubChem: 7847413
LigandBox: D00347
NIKKAJI: J7.077G
